Pathway figure: MAPK signaling pathway in stem cells
Paper: Probiotic-Derived P8 Protein: Promoting Proliferation and Migration in Stem Cells and Keratinocytes. Soo Bin Jang, et al. Int J Stem Cells. 2025;18(1). PMC11867908, F5
Automatic matches of the figure's words to Homo sapiens gene names (unchecked): EPHB2, MAPK1, MAPK3, AKT1, AKT2, AKT3, MTOR, CRK, MAPK14, AIMP2, GRAP2, AHSA1, POLDIP2, MAPK11, MAPK12, MAPK13, YAP1, CCND1

Caption: MAPK signaling pathway in stem cells. (A) Hypothetical model of signaling pathways in human Wharton’s jelly-derived mesenchymal stem cells (hWJ-MSCs) cultured under P8-treatment conditions. P8 administration to hWJ-MSCs resulted in increased phosphorylation of ERK, which increased the expression of YAP and stimulated the expression of Cyclin D1. (B) Summary of effects of P8-treatment in stem cells. P8 protein can increase cell proliferation, stemness, migration and cell cycle when treated to stem cells
